ATOX1 (Homo sapiens): relations recorded in Comparative Toxicogenomics Database
Pathway Commons computed the links between genes from records about chemicals. Many just mean that two genes share a chemical or a treatment in the cited papers.

ATOX1 catalyses a step that precedes the step catalysed by ARF1 [PMID 21034850, 32278528]; ATP7A [PMID 16397091, 17975309, 18779302, 18779306, 19205902, 21034850 and 1 more]; ATP7B [PMID 17975309, 18779302, 21242307, 32278528]; CLU [PMID 21242307, 32278528]; GLRX [PMID 24816595, 32278528]; ITGAV [PMID 25594011, 32278528]; NGB [PMID 19154338, 32278528]; PSEN1 [PMID 21239495, 32278528]; SLC11A2 [PMID 26067577, 32278528]; SLC31A1 [PMID 11391004, 12177073, 12501239, 12872841, 14976198, 15634647 and 23 more]; SLC31A2 [PMID 17944601, 32278528]; STX5 [PMID 21188142, 32278528].
ATOX1 changes the state of A1BG [PMID 23896426, 32278528]; A2M [PMID 23896426, 32278528]; ACTG1 [PMID 15359738, 32278528]; ACY1 [PMID 15359738, 32278528]; ADRB2 [PMID 16567806, 32278528]; AFM [PMID 23896426, 32278528]; AGT [PMID 23896426, 32278528]; AHSG [PMID 23896426, 32278528]; AKR1A1 [PMID 15359738, 32278528]; ALB [PMID 11396981, 12434198, 14534351, 15359738, 17274600, 18393300 and 3 more]; ALDH1A1 [PMID 15359738, 32278528]; ANXA1 [PMID 14534351, 32278528]; ANXA4 [PMID 14534351, 15359738, 32278528]; ANXA5 [PMID 15359738, 32278528]; AOC1 [PMID 12072962, 32278528]; APCS [PMID 23896426, 32278528]; APLP1 [PMID 24855651, 32278528]; APLP2 [PMID 11784781, 17396163, 24855651, 32278528]; APOA1 [PMID 23896426, 32278528]; APOA2 [PMID 23896426, 32278528]; APOA4 [PMID 23896426, 32278528]; APOB [PMID 23896426, 32278528]; APOC2 [PMID 23896426, 32278528]; APOC3 [PMID 23896426, 32278528]; APOD [PMID 23896426, 32278528].
ATOX1 changes the state of APOE [PMID 23896426, 32278528]; APOH [PMID 23896426, 32278528]; APP [PMID 7913895, 11784781, 12192006, 12572668, 15699049, 16325427 and 19 more]; ATP7A [PMID 10841766, 16873374, 22577880, 23751120, 32278528]; ATP7B [PMID 16571664, 16632204, 16939419, 20032459, 20799727, 21084060 and 2 more]; AZGP1 [PMID 23896426, 32278528]; B2M [PMID 16513784, 17254602, 32278528]; BDNF [PMID 23135810, 32278528]; BID [PMID 21750178, 32278528]; C1QC [PMID 23896426, 32278528]; C1S [PMID 23896426, 32278528]; C3 [PMID 23896426, 32278528]; C4B [PMID 23896426, 32278528]; C4BPA [PMID 23896426, 32278528]; C5 [PMID 23896426, 32278528]; C6 [PMID 23896426, 32278528]; C8B [PMID 23896426, 32278528]; C9 [PMID 23896426, 32278528]; CALR [PMID 15359738, 32278528]; CASP3 [PMID 23793354, 29115570, 32278528]; CASP9 [PMID 29115570, 32278528]; CCL5 [PMID 21963154, 32278528]; CCS [PMID 15736924, 21722094, 25673218, 32278528]; CFB [PMID 23896426, 32278528]; CFH [PMID 23896426, 32278528].
ATOX1 changes the state of CFI [PMID 23896426, 32278528]; CFL1 [PMID 15359738, 32278528]; CLEC3B [PMID 23896426, 32278528]; CLIC1 [PMID 15359738, 32278528]; CLU [PMID 23896426, 32278528]; CP [PMID 16842975, 17242517, 23896426, 32278528]; CXCL8 [PMID 22981796, 32278528]; CYB5R3 [PMID 15359738, 32278528]; DDT [PMID 14534351, 32278528]; EEF1A1 [PMID 14534351, 32278528]; EIF4A1 [PMID 15359738, 32278528]; EIF6 [PMID 14534351, 32278528]; ENO1 [PMID 15359738, 32278528]; F2 [PMID 23896426, 32278528]; F8 [PMID 11513607, 32278528]; FGF1 [PMID 16262243, 32278528]; FN1 [PMID 23896426, 32278528]; GAPDH [PMID 14534351, 15359738, 32278528]; GC [PMID 23896426, 32278528]; GLRA1 [PMID 16842826, 32278528]; GLRX [PMID 24522867, 32278528]; GOT1 [PMID 15359738, 32278528]; GPI [PMID 15359738, 32278528]; GSN [PMID 23896426, 32278528]; GSR [PMID 15359738, 32278528].
ATOX1 changes the state of GSS [PMID 15359738, 32278528]; H1-5 [PMID 14534351, 32278528]; HBA1 [PMID 23896426, 32278528]; HBA2 [PMID 23896426, 32278528]; HBB [PMID 23896426, 32278528]; HDGF [PMID 14534351, 15359738, 32278528]; HEPHL1 [PMID 20685892, 32278528]; HNRNPA2B1 [PMID 15359738, 32278528]; HNRNPH1 [PMID 15359738, 32278528]; HNRNPH3 [PMID 15359738, 32278528]; HNRNPK [PMID 15359738, 32278528]; HNRNPL [PMID 15359738, 32278528]; HP [PMID 23896426, 32278528]; HPR [PMID 23896426, 32278528]; HPX [PMID 23896426, 32278528]; HRAS [PMID 10334203, 11275476, 32278528]; HRG [PMID 23896426, 32278528]; HSP90AA1 [PMID 15359738, 32278528]; HSP90B1 [PMID 14534351, 32278528]; HSPA5 [PMID 14534351, 15359738, 32278528]; HSPA8 [PMID 14534351, 15359738, 32278528]; HSPD1 [PMID 14534351, 15359738, 32278528]; HTT [PMID 17396163, 32278528]; IAPP [PMID 23793354, 32278528]; IDH3A [PMID 15359738, 32278528].
ATOX1 changes the state of IGFALS [PMID 23896426, 32278528]; IGH [PMID 23896426, 32278528]; IGHG1 [PMID 23896426, 32278528]; IGHG4 [PMID 23896426, 32278528]; IGHM [PMID 23896426, 32278528]; IGKV3-20 [PMID 23896426, 32278528]; IGL [PMID 23896426, 32278528]; IGLV3-21 [PMID 23896426, 32278528]; IL1B [PMID 2107032, 32278528]; IL6 [PMID 2107032, 23285694, 32278528]; ITIH1 [PMID 23896426, 32278528]; ITIH2 [PMID 23896426, 32278528]; ITIH4 [PMID 23896426, 32278528]; KLRB1 [PMID 21429825, 32278528]; KNG1 [PMID 23896426, 32278528]; KRT1 [PMID 23896426, 32278528]; KRT10 [PMID 23896426, 32278528]; KRT2 [PMID 23896426, 32278528]; KRT8 [PMID 14534351, 32278528]; KRT9 [PMID 23896426, 32278528]; LATS1 [PMID 32278528, 35027733]; LATS2 [PMID 32278528, 35027733]; LDHA [PMID 15359738, 32278528]; LRG1 [PMID 23896426, 32278528]; LUM [PMID 23896426, 32278528].
ATOX1 changes the state of LYAR [PMID 15359738, 32278528]; MT3 [PMID 12072966, 12911326, 15461142, 15755312, 15782327, 17389590 and 2 more]; MTF1 [PMID 22057392, 32278528]; NEIL1 [PMID 20622253, 32278528]; NEIL2 [PMID 20622253, 32278528]; NME1 [PMID 14534351, 15359738, 32278528]; P4HB [PMID 14534351, 15359738, 32278528]; PARK7 [PMID 23792957, 32278528]; PARP1 [PMID 23033007, 29115570, 32278528]; PDIA3 [PMID 14534351, 15359738, 32278528]; PEBP1 [PMID 15359738, 32278528]; PFN1 [PMID 14534351, 32278528]; PGAM1 [PMID 15359738, 32278528]; PGK1 [PMID 15359738, 32278528]; PGLYRP2 [PMID 23896426, 32278528]; PKM [PMID 15359738, 32278528]; PLAT [PMID 11681624, 32278528]; PLG [PMID 23896426, 32278528]; PON1 [PMID 23896426, 32278528]; PPBP [PMID 23896426, 32278528]; PPIA [PMID 15359738, 32278528]; PRDX1 [PMID 14534351, 15359738, 32278528]; PRDX2 [PMID 15359738, 32278528]; PRDX6 [PMID 15359738, 32278528]; PRL [PMID 6197504, 32004626, 32278528].
ATOX1 changes the state of PRLR [PMID 6197504, 32278528]; PRNP [PMID 12482851, 12500977, 12572668, 12878182, 14519758, 14703517 and 20 more]; PSME1 [PMID 15359738, 32278528]; PTGES3 [PMID 15359738, 32278528]; PTK2 [PMID 16672322, 25542178, 25562835, 32278528]; RACK1 [PMID 15359738, 32278528]; RANBP1 [PMID 15359738, 32278528]; RPS2 [PMID 15359738, 32278528]; RPSA [PMID 15359738, 32278528]; S100A13 [PMID 16262243, 16766622, 32278528]; S100A2 [PMID 21924240, 32278528]; S100A4 [PMID 21924240, 32278528]; S100A8 [PMID 14534351, 32278528]; SCO1 [PMID 16735468, 17182746, 32278528]; SERPINA1 [PMID 23896426, 32278528]; SERPINA3 [PMID 23896426, 32278528]; SERPINA4 [PMID 23896426, 32278528]; SERPINA6 [PMID 23896426, 32278528]; SERPINA7 [PMID 23896426, 32278528]; SERPINC1 [PMID 23896426, 32278528]; SERPIND1 [PMID 23896426, 32278528]; SERPINE1 [PMID 11681624, 21280128, 32278528]; SERPINF1 [PMID 23896426, 32278528]; SERPINF2 [PMID 23896426, 32278528]; SERPING1 [PMID 23896426, 32278528].
ATOX1 changes the state of SF3A2 [PMID 15359738, 32278528]; SFPQ [PMID 15359738, 32278528]; SNCA [PMID 22355530, 32278528]; SOD1 [PMID 10889018, 11675877, 12127151, 12237469, 12514262, 15096637 and 5 more]; SRSF1 [PMID 15359738, 32278528]; STIP1 [PMID 15359738, 32278528]; SYT1 [PMID 16262243, 32278528]; TAC3 [PMID 23875773, 32278528]; TF [PMID 14534351, 15359738, 21429825, 21792595, 23896426, 32278528]; TKT [PMID 15359738, 32278528]; TNF [PMID 2107032, 32278528]; TP53 [PMID 10334203, 11275476, 16246896, 32278528]; TTR [PMID 17630783, 23896426, 32278528]; TUBB [PMID 15359738, 32278528]; UGDH [PMID 15359738, 32278528]; VIM [PMID 14534351, 32278528]; VTN [PMID 23896426, 32278528]; YWHAB [PMID 15359738, 32278528].
ATOX1 controls production of Copper [PMID 32278528].
ATOX1 has its state changed by AQP7 [PMID 11972053, 32406909]; AQP9 [PMID 11972053, 19341753, 32406909]; AS3MT [PMID 28537708, 32406909]; ATP7A [PMID 8615367, 10425169, 11350187, 14985339, 15467011, 15923132 and 26 more]; ATP7B [PMID 16549536, 16571664, 16873374, 22574136, 24056613, 24368744 and 5 more]; CLDN3 [PMID 16571664, 16873374, 22574136, 23053666, 24056613, 24469739 and 2 more]; CLDN4 [PMID 16571664, 16873374, 22574136, 23053666, 24056613, 24469739 and 2 more]; CTSL [PMID 23968587, 32406909]; GSTO1 [PMID 16930657, 32406909]; MTHFR [PMID 16571664, 16873374, 22574136, 24056613, 24469739, 24522867 and 2 more]; OGA; PNP [PMID 12928150, 19248796, 32406909]; SCO1 [PMID 16571664, 16873374, 21563821, 22574136, 24056613, 24469739 and 2 more]; SCO2 [PMID 16571664, 16873374, 21563821, 22574136, 23345593, 24056613 and 3 more]; SELENBP1 [PMID 16571664, 16873374, 22574136, 23720494, 24056613, 24469739 and 2 more]; SLC31A1 [PMID 16571664, 16873374, 22574136, 24056613, 24469739, 24522867 and 4 more]; SLC31A2 [PMID 16571664, 16873374, 22574136, 24056613, 24469739, 24522273 and 2 more]; SLCO1B1 [PMID 16479312, 32406909]; SMIM1 [PMID 16571664, 16873374, 22574136, 23720494, 24056613, 24469739 and 2 more].
ATOX1 is affected by 5-chloro-7-iodoquinolin-8-ol [PMID 33034664]; Copper [PMID 24469739, 24708542, 32278528]; Galactose [PMID 23274001]; Glucose [PMID 32942007]; Vitamin E [PMID 19244175]; aristolochic acid A [PMID 33212167]; arsenite(3-) [PMID 32406909]; benzo[a]pyrene [PMID 27901495]; bisphenol A [PMID 30903817, 31601247, 37567409]; cadmium atom [PMID 35301059]; chloropicrin [PMID 26352163]; cisplatin [PMID 27392435]; copper(I) sulfide [PMID 24343031]; copper(II) sulfate [PMID 19549813]; cyclosporin A [PMID 20106945, 25562108]; cyfluthrin [PMID 31330490]; doxorubicin [PMID 29803840]; enzyme inhibitor [PMID 23301498]; hexamethylene diisocyanate [PMID 25445006]; hydrogen peroxide [PMID 20044591]; ivermectin [PMID 32959892]; menadione [PMID 20044591]; sodium arsenite [PMID 28595984, 29361514, 34032870]; tetraethylenepentamine [PMID 24343031]; valproic acid [PMID 23179753, 25979313, 27188386, 29154799].
ATOX1 is in a complex with ATP7B; G3BP1.